# ykoK regulon

Organism: Clostridium kluyveri DSM 555
Source: RegPrecise 3
Regulator type: RNA regulatory element
Size: 1 genes in 1 operons
Method: comparative genomics reconstruction; positions are relative to the first gene's start codon

Regulated operons:
- mgtE. Element: ATTTTTGTTATGTTA... at -386 (score 148.7). Genes: mgtE (CKL_3588): Magnesium transporter.

Biological process: Magnesium homeostasis
Effector: Magnesium ion, (Mg2+)
Regulator family: RF00380
Regulog: ykoK - Clostridiaceae
